iMM904: Tyrosine, Tryptophan, and Phenylalanine Metabolism
Organism: Saccharomyces cerevisiae S288C
44 reactions and 35 genes.

- H2O + NAD+ + Phenylacetaldehyde => 2 H+ + NADH + Phenylacetic acid in the cytosol. Aldehyde dehydrogenase (phenylacetaldehyde, NAD) (EC 1.2.1.5, 1.2.1.39), encoded by ALD2 or ALD3.
- H2O + Indole 3 acetaldehyde + NAD+ => 2 H+ + Indole 3 acetate + NADH in the mitochondria. Aldehyde dehydrogenase  indole 3 acetaldehyde  NAD   mitochondrial (EC 1.2.1.3), encoded by ALD4.
- H2O + Indole 3 acetaldehyde + NADP+ => 2 H+ + Indole 3 acetate + NADPH in the mitochondria. Aldehyde dehydrogenase  indole 3 acetaldehyde  NADP   mitochondrial (EC 1.2.1.5), encoded by ALD4 or ALD5.
- H2O + 2 Phenylacetamide => Ammonium + Phenylacetic acid in the cytosol. Amidase (EC 3.5.1.11, 3.5.1.4), encoded by AMD2.
- H2O + Indole 3 acetamide => Indole 3 acetate + Ammonium in the cytosol. Amidase (EC 3.5.1.4), encoded by AMD2.
- 2 Hydrogen peroxide => 2 H2O + O2 in the cytosol. Catalase (EC 1.11.1.21, 1.11.1.6), encoded by CTT1.
- 2 Hydrogen peroxide => 2 H2O + O2 in the peroxisome/glyoxysome. Catalase A  peroxisomal (EC 1.11.1.21, 1.11.1.6), encoded by CTA1.
- D-Erythrose 4-phosphate + H2O + Phosphoenolpyruvate => 2-Dehydro-3-deoxy-D-arabino-heptonate 7-phosphate + Phosphate in the cytosol. 3-deoxy-D-arabino-heptulosonate 7-phosphate synthetase (EC 2.5.1.54), encoded by ARO4 or ARO3.
- 2-Dehydro-3-deoxy-D-arabino-heptonate 7-phosphate => 3-Dehydroquinate + Phosphate in the cytosol. 3-dehydroquinate synthase (EC 4.2.3.4), encoded by ARO1.
- 3-Dehydroquinate => 3-Dehydroshikimate + H2O in the cytosol. 3-dehydroquinate dehydratase, irreversible (EC 4.2.1.10), encoded by ARO1.
- 3-Dehydroshikimate + H+ + NADPH => NADP+ + Shikimate in the cytosol. Shikimate dehydrogenase (EC 1.1.1.25, 1.1.1.282), encoded by ARO1.
- ATP + Shikimate => ADP + H+ + Shikimate 5-phosphate in the cytosol. Shikimate kinase (EC 2.7.1.71), encoded by ARO1.
- Phosphoenolpyruvate + Shikimate 5-phosphate => 5-O-(1-Carboxyvinyl)-3-phosphoshikimate + Phosphate in the cytosol. 3-phosphoshikimate 1-carboxyvinyltransferase (EC 2.5.1.19), encoded by ARO1.
- 5-O-(1-Carboxyvinyl)-3-phosphoshikimate => Chorismate + Phosphate in the cytosol. Chorismate synthase (EC 4.2.3.5), encoded by ARO2.
- Chorismate => Prephenate in the cytosol. Chorismate mutase (EC 5.4.99.5), encoded by ARO7.
- NAD+ + Prephenate => 3-(4-Hydroxyphenyl)pyruvate + CO2 + NADH in the cytosol. Prephenate dehydrogenase (EC 1.3.1.12), no gene assigned.
- 3-(4-Hydroxyphenyl)pyruvate + O2 => CO2 + Homogentisate in the cytosol. 4 Hydroxyphenylpyruvateoxygen oxidoreductase (EC 1.13.11.27), no gene assigned.
- Homogentisate + O2 => 4 Maleylacetoacetate + H+ in the cytosol. Homogentisateoxygen 1 2 oxidoreductase  decyclizing (EC 1.13.11.5), no gene assigned.
- 4 Maleylacetoacetate => 4 Fumarylacetoacetate in the cytosol. Maleylacetoacetate isomerase (EC 5.2.1.2), no gene assigned.
- 4 Fumarylacetoacetate + H2O => Acetoacetate + Fumarate + H+ in the cytosol. Fumarylacetoacetase (EC 3.7.1.2), no gene assigned.
- 3-(4-Hydroxyphenyl)pyruvate + L-Glutamate => 2-Oxoglutarate + L-Tyrosine in the cytosol. Tyrosine transaminase  irreversible (EC 2.6.1.57, 2.6.1.5, 2.6.1.9, 2.6.1.1), encoded by ARO8 or ARO9 or AAT2.
- 2-Oxoglutarate + L-Phenylalanine <=> L-Glutamate + Phenylpyruvate in the cytosol. Phenylalanine transaminase (EC 2.6.1.57, 2.6.1.5, 2.6.1.9, 2.6.1.1), encoded by ARO9 or ARO8.
- 2-Oxoglutarate + L-Tryptophan <=> L-Glutamate + Indolepyruvate in the cytosol. Tryptophan transaminase (EC 2.6.1.27), encoded by ARO8 or ARO9.
- H+ + Indolepyruvate <=> CO2 + Indole 3 acetaldehyde in the cytosol. Indole 3 pyruvate decarboxylase (EC 4.1.1.74, 4.1.1.43), encoded by PDC5 or PDC1 or PDC6 or ARO10.
- H2O + Indole 3 acetaldehyde + NADP+ => 2 H+ + Indole 3 acetate + NADPH in the cytosol. Aldehyde dehydrogenase  indole 3 acetaldehyde  NADP (EC 1.2.1.5), encoded by ALD6.
- 10-Formyltetrahydrofolate + L-Tyrosine => N Formyl L tyrosine + H+ + 5,6,7,8-Tetrahydrofolate in the cytosol. L tyrosine N formyltransferase, encoded by DIT1.
- 2 N Formyl L tyrosine + H+ + NADPH => N N bisformyl dityrosine + NADP+ in the cytosol. N formyltyrosine oxidase, encoded by DIT2 and NCP1.
- NADP+ + Prephenate => 3-(4-Hydroxyphenyl)pyruvate + CO2 + NADPH in the cytosol. Prephenate dehydrogenase  NADP (EC 1.3.1.13), encoded by TYR1.
- H+ + Prephenate => CO2 + H2O + Phenylpyruvate in the cytosol. Prephenate dehydratase (EC 4.2.1.91, 4.2.1.51), encoded by PHA2.
- D-Erythrose 4-phosphate + H2O + Phosphoenolpyruvate => 2-Dehydro-3-deoxy-D-arabino-heptonate 7-phosphate + Phosphate in the mitochondria. 2 deoxy D arabino heptulosonate 7 phosphate synthetase  mitochondrial (EC 2.5.1.54), encoded by ARO3.
- Acetyl-CoA + Spermine => N1 Acetylspermine + CoA + H+ in the cytosol. Diamine transaminase (EC 2.3.1.57), no gene assigned.
- Acetyl-CoA + Spermidine => N1-Acetylspermidine + CoA + H+ in the cytosol. Spermidine acetyltransferase (EC 2.3.1.57), no gene assigned.
- 3-(4-Hydroxyphenyl)pyruvate + L-Glutamate => 2-Oxoglutarate + L-Tyrosine in the mitochondria. Tyrosine transaminase  irreversible  mitochondrial (EC 2.6.1.57, 2.6.1.5, 2.6.1.9, 2.6.1.1), encoded by AAT1.
- 3-(4-Hydroxyphenyl)pyruvate + L-Glutamate => 2-Oxoglutarate + L-Tyrosine in the peroxisome/glyoxysome. Tyrosine transaminase  irreversible  peroxisomal (EC 2.6.1.57, 2.6.1.5, 2.6.1.9, 2.6.1.1), encoded by AAT2.
- Anthranilate + 5-Phospho-alpha-D-ribose 1-diphosphate => Diphosphate + N-(5-Phospho-D-ribosyl)anthranilate in the cytosol. Anthranilate phosphoribosyltransferase (EC 2.4.2.18), encoded by TRP4.
- N-(5-Phospho-D-ribosyl)anthranilate => 1-(2-Carboxyphenylamino)-1-deoxy-D-ribulose 5-phosphate in the cytosol. Phosphoribosylanthranilate isomerase (irreversible) (EC 5.3.1.24), encoded by TRP1.
- 1-(2-Carboxyphenylamino)-1-deoxy-D-ribulose 5-phosphate + H+ => C'-(3-Indolyl)-glycerol 3-phosphate + CO2 + H2O in the cytosol. Indole-3-glycerol-phosphate synthase (EC 4.1.1.48), encoded by TRP3.
- C'-(3-Indolyl)-glycerol 3-phosphate + L-Serine => Glyceraldehyde 3-phosphate + H2O + L-Tryptophan in the cytosol. Tryptophan synthase (indoleglycerol phosphate) (EC 4.2.1.20), encoded by TRP5.
- O2 + L-Tryptophan => L Formylkynurenine in the cytosol. L Tryptophanoxygen 2 3 oxidoreductase  decyclizing (EC 1.13.11.52, 1.13.11.11), encoded by BNA2.
- L Formylkynurenine + H2O => L Kynurenine + Formate + H+ in the cytosol. N Formyl L kynurenine amidohydrolase (EC 3.5.1.9), encoded by BNA3.
- L Kynurenine + H2O => L-Alanine + Anthranilate + H+ in the cytosol. Kynureninase (EC 3.7.1.3), encoded by BNA5.
- L Kynurenine + H+ + NADPH + O2 => H2O + 3 Hydroxy L kynurenine + NADP+ in the cytosol. Kynurenine 3 monooxygenase (EC 1.14.13.9), encoded by BNA4.
- H2O + 3 Hydroxy L kynurenine => 3 Hydroxyanthranilate + L-Alanine in the cytosol. 3 Hydroxy L kynurenine hydrolase (EC 3.7.1.3), encoded by BNA5.
- 3 Hydroxyanthranilate + O2 => 2 Amino 3 carboxymuconate semialdehyde + H+ in the cytosol. 3 hydroxyanthranilate 3 4 dioxygenase (EC 1.13.11.6), encoded by BNA1.